# hsa-miR-629-3p

Organism: Homo sapiens
Source: miRTarBase
Content: experimentally tested microRNA to target interactions; genes are those of the organism named

Weak evidence from CLASH, PMID 23622248 (2):
ATP5F1B, DDX3X

Weak evidence from HITS-CLIP, PMID 19536157 (37):
CAMK4, NEGR1, CES2, RBM41, ZCCHC24, SDK2, FAM229B, CDH8, PAFAH2, MAPK14, SLC12A3, HARS1, TGFBI, ASPA, TSPAN11, TRUB2, GNG2, AIFM2, WNK2, LYRM7, FAM20B, MGAT5, KRTAP19-1, IFNAR2, PXMP4,
RCC2, MUC17, TMEM44, GANAB, FAM9C, CYYR1, RGS6, RAPGEF6, BCL2L13, BTN3A2, ZDHHC22, MED8

Weak evidence from HITS-CLIP, PMID 23313552 (7):
- ATP1B3 (ATPase Na+/K+ transporting subunit beta 3)
- EPB41L1 (erythrocyte membrane protein band 4.1 like 1)
- PERP (p53 apoptosis effector related to PMP22)
- SPATA2 (spermatogenesis associated 2)
- EPDR1 (ependymin related 1)
- NCKAP1 (NCK associated protein 1)
- KIAA1958 (KIAA1958)

Weak evidence from HITS-CLIP, PMID 23824327 (77):
ZNF22, SERPING1, PADI2, SLIT1, ZNF398, TESMIN, FZD2, PITPNM3, MCU, NLRP12, ZNF48, POU2F1, MEX3A, AADACL3, EEIG2, GUCA1B, NEURL1B, PTPRB, ZNF500, ATXN1L, IPO11, IGF1R, GJD3, MYOCD, GPR158,
CLNK, CBS, BLTP3B, RNF128, TET3, MYO1F, RABIF, PALM2AKAP2, ENAH, PAOX, CD68, PHF20L1, SLC25A44, PSTPIP1, SLC1A1, CERT1, TNPO3, TFAP2A, URM1, ZSCAN22, ABHD10, SEMA4G, LSAMP, PPP3R1, STC2,
EMX2, OTUB2, TMEM87B, ANTXR2, TBC1D13, KDM5B, BNC2, ZNF638, ABRAXAS2, SP9, TIGAR, BSND, SSBP2, LINC00598, KCNQ3, ZNF426, TECPR2, COA4, IL2RA, DR1, WASF2, KIF26B, ANKRD52, SLC25A32, ABHD2,
TMEM50A, LEMD2

Weak evidence from HITS-CLIP, PMID 27418678 (1):
CELF5

Weak evidence from HITS-CLIP, PMID 28735896 (2):
ZSWIM5, ZNF248

Weak evidence from PAR-CLIP, PMID 20371350 (15):
- ZNF675 (zinc finger protein 675)
- RPS26 (ribosomal protein S26)
- ZNF468 (zinc finger protein 468)
- PTMA (prothymosin alpha)
- APLN (apelin)
- ZNF525 (zinc finger protein 525)
- RUNDC3B (RUN domain containing 3B)
- ZNF431 (zinc finger protein 431)
- ZNF625 (zinc finger protein 625)
- ZNF254 (zinc finger protein 254)
- TNRC6C (trinucleotide repeat containing adaptor 6C)
- ZNF107 (zinc finger protein 107)
- ZFP1 (ZFP1 zinc finger protein)
- ZNF584 (zinc finger protein 584)
- BACH1 (BTB domain and CNC homolog 1)

Weak evidence from PAR-CLIP, PMID 21572407 (8):
ZNF202 MBNL1 FRAT2 PM20D2 KRABD4 MIX23 ZNF266 GABARAPL1

Weak evidence from PAR-CLIP, PMID 22012620 (13):
- C18orf32 (chromosome 18 open reading frame 32)
- SGTB (small glutamine rich tetratricopeptide repeat co-chaperone beta)
- GPATCH2L (G-patch domain containing 2 like)
- CCDC43 (coiled-coil domain containing 43)
- SKIDA1 (SKI/DACH domain containing 1)
- C3orf52 (chromosome 3 open reading frame 52)
- ACOT9 (acyl-CoA thioesterase 9)
- DSE (dermatan sulfate epimerase)
- NEURL1 (neuralized E3 ubiquitin protein ligase 1)
- LRRC38 (leucine rich repeat containing 38)
- AGK (acylglycerol kinase)
- CMTM6 (CKLF like MARVEL transmembrane domain containing 6)
- ANKRD65 (ankyrin repeat domain 65)

Weak evidence from PAR-CLIP, PMID 22291592 (1):
SLC46A1

Weak evidence from PAR-CLIP, PMID 23446348 (9):
- ACSL6 (acyl-CoA synthetase long chain family member 6)
- DCTN6 (dynactin subunit 6)
- EREG (epiregulin)
- FKBP14 (FKBP prolyl isomerase 14)
- STMN1 (stathmin 1)
- ZNF138 (zinc finger protein 138)
- ZNF440 (zinc finger protein 440)
- ZNF732 (zinc finger protein 732)
- ZNF772 (zinc finger protein 772)

Weak evidence from PAR-CLIP, PMID 23592263 (12):
- RAB11B (RAB11B, member RAS oncogene family)
- HNRNPUL1 (heterogeneous nuclear ribonucleoprotein U like 1)
- RABL2B (RAB, member of RAS oncogene family like 2B)
- MRPS27 (mitochondrial ribosomal protein S27)
- RABL2A (RAB, member of RAS oncogene family like 2A)
- FAM217B (family with sequence similarity 217 member B)
- BCL2L2-PABPN1 (BCL2L2-PABPN1 readthrough)
- CMKLR1 (chemerin chemokine-like receptor 1)
- PABPN1 (poly(A) binding protein nuclear 1)
- DYNLL2 (dynein light chain LC8-type 2)
- RTL8C (retrotransposon Gag like 8C)
- ZNF148 (zinc finger protein 148)

Weak evidence from PAR-CLIP, PMID 23708386 (2):
- RPAP2 (RNA polymerase II associated protein 2)
- TMEM233 (transmembrane protein 233)

Weak evidence from PAR-CLIP, PMID 24398324 (6):
- EBAG9 (estrogen receptor binding site associated antigen 9)
- ZNF487 (zinc finger protein 487)
- ZNF669 (zinc finger protein 669)
- ZNF781 (zinc finger protein 781 (pseudogene))
- ZNF791 (zinc finger protein 791)
- ZNF83 (zinc finger protein 83)

Weak evidence from PAR-CLIP, PMID 26701625 (4):
- FBXL19 (F-box and leucine rich repeat protein 19)
- HMGA2 (high mobility group AT-hook 2)
- TMX2 (thioredoxin related transmembrane protein 2)
- VGLL2 (vestigial like family member 2)
